22 reactions in ModelSEED biochemistry, ordered through shared intermediates.

1. Palmitoyl-CoA:L-serine C-palmitoyltransferase (decarboxylating) (rxn00948): L-Serine + H+ + Palmitoyl-CoA <=> CoA + CO2 + 3-Dehydrosphinganine. EC 2.3.1.50
2. Sphinganine:NADP+ 3-oxidoreductase (rxn02134): NADP + Sphinganine <=> NADPH + H+ + 3-Dehydrosphinganine. EC 1.1.1.102; dG'0 6.2 +/- 0.3 kcal/mol (eQuilibrator)
3. ATP:sphinganine 1-phosphotransferase (rxn02133): ATP + Sphinganine <=> ADP + H+ + Sphinganine 1-phosphate. EC 2.7.1.91; dG'0 -1.9 +/- 0.4 kcal/mol (eQuilibrator)
4. Sphinganine, NADPH: oxygen oxidoreductase (4-hydroxylating) (rxn04381): NADPH + O2 + H+ + Sphinganine => H2O + NADP + Phytosphingosine. EC 1.14.-.-, 1.14.13.169
5. RXN-7792.c (rxn24441): Sphinganine + Fatty-Acyl-CoA <=> CoA + H+ + Plant-Ceramides-I. EC 2.3.1.-
6. RXN-7793.c (rxn24443): Plant-Ceramides-I + UDP-GLUCOSE <=> UDP + H+ + Glucosyl-Ceramides. EC 2.4.1.80
7. RXN-11341.c (rxn21652): Glucosyl-Ceramides <=> 2 H+ + Glucosyl-Cermaides
8. RXN-7798.c (rxn24450): Plant-Ceramides-III <=> 2 H+ + Plant-Ceramides-IV
9. unnamed reaction (rxn44771): Sphinganine + ACYL-COA <=> CoA + H+ + CPD3DJ-82
10. unnamed reaction (rxn41363): CPD3DJ-82 + L-1-phosphatidyl-inositols <=> 1,2-Diacyl-sn-glycerol + Inositolphosphoryl-Ceramides
11. dihydrospingosine C-4 hydroxylase (rxn44894): O2 + 2 H+ + Sphinganine + 2 FERROCYTOCHROME-B5 <=> H2O + Phytosphingosine + 2 FERRICYTOCHROME-B5. EC 1.14.18.5
12. RXN-7795.c (rxn24445): L-1-phosphatidyl-inositols + Plant-Ceramides-I <=> 1,2-Diacyl-sn-glycerol + Inositolphosphoryl-Ceramides
13. RXN-7796.c (rxn24447): Plant-Ceramides-I <=> Plant-Ceramides-II
14. RXN-7799.c (rxn24451): ATP + Plant-Ceramides-I <=> ADP + H+ + Plant-Ceramide-Phosphate. EC 2.7.1.138
15. RXN-7801.c (rxn24452): O-Glucosylsterols + Plant-Ceramides-I <=> Glucosyl-Ceramides + Sterols. EC 2.4.1.-
16. unnamed reaction (rxn43727): UDP-glucose + CPD3DJ-82 <=> UDP + H+ + Glucosyl-acyl-sphinganines. EC 2.4.1.80
17. unnamed reaction (rxn44415): O2 + 2 H+ + 2 FERROCYTOCHROME-B5 + Glucosyl-acyl-sphinganines <=> 2 H2O + Glucocerebroside + 2 FERRICYTOCHROME-B5. EC 1.14.19.17
18. unnamed reaction (rxn45061): O2 + 2 H+ + CPD3DJ-82 + 2 FERROCYTOCHROME-B5 <=> H2O + 2 FERRICYTOCHROME-B5 + Phytoceramides
19. ceramide II desaturase (rxn46858): O2 + 2 H+ + 2 FERROCYTOCHROME-B5 + Phytoceramides <=> 2 H2O + 2 FERRICYTOCHROME-B5 + 4-Hydroxysphing-8E-enine-ceramides
20. unnamed reaction (rxn45694): O2 + 2 H+ + CPD3DJ-82 + 2 FERROCYTOCHROME-B5 <=> H2O + 2 FERRICYTOCHROME-B5 + Alpha-hydroxydihydroceramides. EC 1.14.18.7
21. unnamed reaction (rxn46159): ATP + CPD3DJ-82 <=> ADP + H+ + Plant-Ceramide-Phosphate
22. unnamed reaction (rxn47727): CPD3DJ-82 + O-Glucosylsterols <=> Sterols + Glucosyl-acyl-sphinganines

Name of this MetaCyc pathway: sphingolipid biosynthesis (plants)
Classes: Sphingolipid Biosynthesis; Fatty Acid and Lipid Biosynthesis